# FnrN regulon

Organism: Silicibacter TM1040
Source: RegPrecise 3
Regulator type: Transcription factor
Regulation mode: activator (repressor)
Size: 19 genes in 9 operons
Method: comparative genomics reconstruction; positions are relative to the first gene's start codon

Regulated operons:
Operon uspA
  Site: ACATTGATCTGTATCAAGAT at -126 (score 5.4)
  uspA (TM1040_2546): Predicted universal stress protein UspA
Operon hemA
  Site: TATTTGACCTGTATCAAGGA at -169 (score 5.4)
  hemA (TM1040_0860): 5-aminolevulinate synthase (EC 2.3.1.37)
Operon ccoN-ccoO-ccoQ-ccoP
  Site: ATCTTGATACAGATCAATGT at -117 (score 5.4)
  ccoN (TM1040_2545): Cytochrome c oxidase subunit CcoN (EC 1.9.3.1)
  ccoO (TM1040_2544): Cytochrome c oxidase subunit CcoO (EC 1.9.3.1)
  ccoQ (TM1040_2543): Cytochrome c oxidase subunit CcoQ (EC 1.9.3.1)
  ccoP (TM1040_2542): Cytochrome c oxidase subunit CcoP (EC 1.9.3.1)
Operon ccoG-ccoH-ccoI-ccoS
  Site: TTTTTGATCCACGTCAAAGT at -79 (score 5.4)
  ccoG (TM1040_2540): Type cbb3 cytochrome oxidase biogenesis protein CcoG, involved in Cu oxidation
  ccoH (TM1040_2539): Type cbb3 cytochrome oxidase biogenesis protein CcoH
  ccoI (TM1040_2538): Type cbb3 cytochrome oxidase biogenesis protein CcoI; Copper-translocating P-type ATPase (EC 3.6.3.4)
  ccoS (TM1040_2537): Type cbb3 cytochrome oxidase biogenesis protein CcoS, involved in heme b insertion
Operon ctaC-ctaB-ctaX-ctaG-ctaE
  Site: TTTTTGATCTAAGTCAAGAA at -164 (score 5.2)
  ctaC (TM1040_2336): Cytochrome c oxidase polypeptide II (EC 1.9.3.1)
  ctaB (TM1040_2335): Heme O synthase, protoheme IX farnesyltransferase (EC 2.5.1.-) COX10-CtaB
  ctaX (TM1040_2334): Hypothetical protein in cta gene cluster
  ctaG (TM1040_2333): Cytochrome oxidase biogenesis protein Cox11-CtaG, copper delivery to Cox1
  ctaE (TM1040_2332): Cytochrome c oxidase polypeptide III (EC 1.9.3.1)
Operon ompW
  Site: CATTTGATCTAGATCAGAGC at -78 (score 5.2)
  ompW (TM1040_0734): Outer membrane protein W precursor
Operon hemN
  Site: TGGTTGATCTGTGTCAAAGC at -51 (score 5.2)
  hemN (TM1040_2548): Coproporphyrinogen III oxidase, oxygen-independent (EC 1.3.99.22)
Operon ctaD
  Site: TTCTTGATCCAGATCAAACT at -125 (score 5.6)
  ctaD (TM1040_2291): Cytochrome c oxidase polypeptide I (EC 1.9.3.1)
Operon fnrN
  Site: GCTTTGACACAGATCAACCA at -29 (score 5.2)
  fnrN (TM1040_2547): Nitrogen fixation and oxygen response transcriptional regulator FnrN, Crp family

Biological process: Oxidative stress response; Nitrogen fixation
Effector: Oxygen
Regulator family: CRP
Regulator locus tag: TM1040_2547
Regulog: FnrN - Rhodobacterales
